Curated chemical-gene interactions, Comparative Toxicogenomics Database
Organism: Mus musculus

The compound affects the expression of mRNA:
- Ifng, Il17a, Il2, Il6, Tnf (PMID 39464476)
- Myd88, Tlr4 (PMID 37059211)

The compound affects the secretion of protein:
- Il1b, Il6, Tnf (PMID 37059211)
- Ifng, Il2 (PMID 39464476)

The compound affects the phosphorylation of protein:
- Jak2, Jak3, Stat1, Stat3 (PMID 39464476)

The compound affects the expression of protein:
- Bax, Bcl2 (PMID 39464476)

The compound affects the cleavage of protein:
- Casp3, Casp9 (PMID 39464476)

The compound affects the activity of protein:
- Bnip3 (PMID 39464476)

Interactions in context:
- the compound inhibits the reaction [Lipopolysaccharides results in increased expression of CCL2 mRNA] (PMID 32617861)
- the compound inhibits the reaction [Ethanol results in increased expression of CYP2E1 protein] (PMID 35685625)
- the compound inhibits the reaction [Lipopolysaccharides results in increased phosphorylation of IKBKB protein] (PMID 32617861)
- the compound inhibits the reaction [Ethanol results in increased secretion of IL1B protein] (PMID 35685625)
- the compound inhibits the reaction [Lipopolysaccharides results in increased secretion of IL1B protein] (PMID 32617861)
- the compound inhibits the reaction [Ethanol results in increased secretion of IL6 protein] (PMID 35685625)
- the compound inhibits the reaction [Lipopolysaccharides results in increased secretion of IL6 protein] (PMID 32617861)
- the compound inhibits the reaction [Lipopolysaccharides results in increased phosphorylation of NFKBIA protein] (PMID 32617861)
- the compound inhibits the reaction [Ethanol results in increased expression of NLRP3 protein] (PMID 35685625)
- the compound inhibits the reaction [Lipopolysaccharides results in increased expression of NOS2 mRNA] (PMID 32617861)
- the compound inhibits the reaction [Ethanol results in increased phosphorylation of RELA protein] (PMID 35685625)
- the compound inhibits the reaction [Ethanol results in increased expression of TLR4 protein] (PMID 35685625)
- the compound inhibits the reaction [Ethanol results in increased secretion of TNF protein] (PMID 35685625)
- the compound inhibits the reaction [Lipopolysaccharides results in increased secretion of TNF protein] (PMID 32617861)

Effects on cell and tissue processes:
- the compound inhibits the reaction [Lipopolysaccharides results in increased positive regulation of acute inflammatory response], in Lung, Liver (PMID 32617861)
- the compound affects regulation of apoptotic process, in Liver (PMID 39464476)
- the compound inhibits the reaction [Lipopolysaccharides results in increased regulation of cytokine production involved in inflammatory response], in RAW 264.7 Cells (PMID 32617861)
- the compound affects regulation of T-helper 17 cell differentiation, in T-Lymphocyte Subsets (PMID 39464476)
- the compound affects regulation of T-helper 1 cell differentiation, in T-Lymphocyte Subsets (PMID 39464476)

Compound: rhoifolin (MeSH C089378)
